MNXR121778: (E)-2-methylbutanal oxime monooxygenase

Reaction: 2-methylpropanenitrile (MNXM8069) + H2O (WATER) = (Z)-2-methylpropanal oxime (MNXM9512)
Mass and charge balanced.
Compounds:
- 2-methylpropanenitrile (MNXM8069; chebi:28638), C4H7N, charge 0, SMILES CC(C)C#N
- H2O (WATER; mnx:WATER), H2O, charge 0, SMILES [H]O[H]
- (Z)-2-methylpropanal oxime (MNXM9512; chebi:61144), C4H9NO, charge 0, SMILES CC(C)/C=N\O
EC numbers: 1.14.14.41 ((E)-2-methylbutanal oxime monooxygenase)

The same reaction in each source database:
- KEGG R11641: (Z)-2-Methylpropanal oxime <=> Isobutyronitrile + H2O
- MetaCyc RXN-5081: (Z)-2-methylpropanal-oxime => 2-methylpropanenitrile + H2O
- Rhea 51960: (Z)-2-methylpropanal oxime = 2-methylpropanenitrile + H2O
- ModelSEED rxn41886: (Z)-2-methylpropanal-oxime = H2O + Isobutyronitrile
